YDR210C-D (SGD:S000007410)
Organism: Saccharomyces cerevisiae S288C
Type: Gene Ontology causal activity model

Annotated activities:
- YDR210C-D has DNA-directed DNA polymerase activity [sequence similarity: PMID 9582191]
- YDR210C-D has RNA binding [sequence similarity: PMID 9582191]
- YDR210C-D has RNA nuclease activity [sequence similarity: PMID 9582191]
- YDR210C-D has RNA-directed DNA polymerase activity [sequence similarity: PMID 9582191]
- YDR210C-D acts in retrotransposition [sequence similarity: PMID 9582191]
- YDR210C-D has peptidase activity [sequence similarity: PMID 9582191]
- YDR210C-D has zinc ion binding [automatically integrated combinatorial: PMID 30358795]
Other statements:
- YDR210C-D (located in nucleus) [direct assay: PMID 9448009]
- YDR210C-D (located in retrotransposon nucleocapsid) [sequence similarity: PMID 9582191]